# PAR6-CDC42 complex

Organism: Homo sapiens
Source: CORUM
Purification: x-ray crystallography
Reference: PMID 12606577

Subunits (2):
- CDC42 (cell division cycle 42): Cell division control protein 42 homolog
- PARD6B (par-6 family cell polarity regulator beta): Partitioning defective 6 homolog beta
